Olfr452 (MGI:MGI:3030286)
Organism: Mus musculus
Type: Gene Ontology causal activity model

Annotated activities:
- Or2f2 acts causally upstream of or within G protein-coupled receptor signaling pathway [PMID 14611657]
- Or2f2 acts causally upstream of or within sensory perception of smell [PMID 14611657]
- Or2f2 has olfactory receptor activity [PMID 14611657]
Other statements:
- Or2f2 (located in membrane) [PMID 14611657]